Reaction: salicylate:holo-[non-ribosomal peptide synthase] ligase
KEGG reaction R12805

[Equation]
ATP + Salicylate + Peptidyl-carrier protein <=> AMP + Diphosphate + Salicyl-[peptidyl-carrier protein]

[Compounds]
  ATP (C00002, C10H16N5O13P3)
  Diphosphate (C00013, H4P2O7)
  AMP (C00020, C10H14N5O7P)
  Salicylate (C00805, C7H6O3)
  Peptidyl-carrier protein (C21097, HSR)
  Salicyl-[peptidyl-carrier protein] (C22394, C7H5O2SR)

[Enzymes]
  salicylate---[aryl-carrier protein] ligase (EC 6.2.1.61)

[Comment]
  two-step reaction (see R12640+R12804)

[Cross-references]
  RHEA: 61651
